MFS transporter, DHA1 family, staphyloferrin A biosynthesis exporter
KEGG ortholog K23448
Symbol: sfaA

[Functional classification]
- KEGG Orthology (KO) > Brite Hierarchies > Protein families: signaling and cellular processes > Transporters
- Transporters > Major facilitator superfamily (MFS) > Drug transporters > Drug:H+ antiporter-1 (12 spanner) (DHA1) family

[Cross-references]
- COG: COG2270
- TC: 2.A.1.2

[References]
- Hannauer M et al. Involvement of major facilitator superfamily proteins SfaA and SbnD in staphyloferrin secretion in Staphylococcus aureus. FEBS Lett 589:730-7 (2015) PMID:25680529
- Beasley FC et al. Characterization of staphyloferrin A biosynthetic and transport mutants in Staphylococcus aureus. Mol Microbiol 72:947-63 (2009) PMID:19400778
